(8E,10E)-2,4,8,10-tetramethyl-11-(4-nitrophenyl)-3,5-dioxoundeca-8,10-dienoyl-[aureothin polyketide synthase] (cpd44158) in ModelSEED biochemistry

formula C35H49N4O13PR2S, charge 0; SMILES *[NH2+][C@@H](COP(=O)([O-])OCC(C)(C)[C@@H](O)C(=O)NCCC(=O)NCCSC(=O)C(C)C(=O)C(C)C(=O)CC/C(C)=C/C(C)=C/c1ccc([N+](=O)[O-])cc1)C(*)=O

MetaCyc CPD-21799

Formed in:
- 4 NADPH + 9 H+ + Malonyl-CoA + 4-nitrobenzoyl-CoA + a holo-[aureothin polyketide synthase] <=> 3 H2O + 4 NADP + 6 CoA + 5 CO2 + (8E,10E)-2,4,8,10-tetramethyl-11-(4-nitrophenyl)-3,5-dioxoundeca-8,10-dienoyl-[aureothin polyketide synthase] (rxn60560)
Consumed in:
- (8E,10E)-2,4,8,10-tetramethyl-11-(4-nitrophenyl)-3,5-dioxoundeca-8,10-dienoyl-[aureothin polyketide synthase] <=> demethylluteothin + a holo-[aureothin polyketide synthase] (rxn57380)